Reaction: H2O + Carboxymethylproline-CoA <-> Coenzyme A + (2S,5S)-5-Carboxymethylproline (SABIO-RK)

Erwinia carotovora: carboxymethylproline synthase (EC 2.3.1.226), carB (Q9XB60). Source: Carboxymethylproline synthase from Pectobacterium carotorova: a multifaceted member of the crotonase superfamily (PMID 15595850).
  - H2O + Carboxymethylproline-CoA => Coenzyme A + (2S,5S)-5-Carboxymethylproline; rate law Michaelis-Menten; recombinant; pH 8, 22 °C; concentration(Carboxymethylproline-CoA) 1e-06 to 5e-05 M, kcat/Km(Carboxymethylproline-CoA) 5.8e+04 M^-1 s^-1, kcat 0.53 ± 0.05 s^-1, Km(Carboxymethylproline-CoA) 9e-06 ± 2e-06 M